Htra2: innate immunity interactions
Curated in InnateDB. Organism: Mus musculus.

Complex of 4 interactors (physical association). anti bait coimmunoprecipitation, B cell, B-lymphoma cell line, PMID 20614026
XIAP physically interacts with Htra2 (physical interaction). anti tag coimmunoprecipitation, kidney cell line, PMID 11604410